Caption: Generalized prostanoid signaling scheme. PLA2-dependent hydrolysis of membrane phospholipids liberates AA, providing substrate for COX-1 and COX-2. Stepwise oxygenation and peroxidation reactions by COX enzymes yield PGH2, which is then selectively converted to the various prostanoids by specific synthases. PGT then transports newly synthesized prostanoids to the extracellular compartment where they are free to act as autocrine or paracrine activators of cell-surface G protein-coupled prostanoid receptor subtypes. Preferred Gα subunit coupling is also denoted for each prostanoid receptor subtype. PLA2 (phospholipase A2); AA (arachidonic acid); COX (cyclooxygenase); PGG2 (prostaglandin G2); PGH2 (prostaglandin H2); PGE2 (prostaglandin E2); PGD2 (prostaglandin D2); PGF2α (prostaglandin F2α); PGI2 (prostaglandin I2); TXA2 (thromboxane A2); mPGES (microsomal PGE synthase); cPGES (cytosolic PGE synthase); PGDS (PGD synthase); PGFS (PGF synthase); PGIS (PGI synthase); TXS (TXA synthase); PGT (prostaglandin transporter); EP1 – 4 (PGE receptor 1 – 4); DP (PGD receptor); FP (PGF receptor); IP (PGI receptor); TP (TXA receptor).
Paper: Therapeutic Implications of the Prostaglandin Pathway in Alzheimer’s Disease. Eiron Cudaback, et al. Biochem Pharmacol. ;88(4):565-572. PMC3972296, F1
Pathway figure: Generalized prostanoid signaling scheme
